A mathematical model of regulation of the G1-S transition of the mammalian cell cycle has been formulated to organize available experimental molecular-level information in a systematic quantitative framework and to evaluate the ability of this manifestation of current knowledge to calculate correctly experimentally observed phenotypes. This model includes nine components and includes cyclin-cdk complexes, a pocket protein (pRb), a transcription factor (E2F-1), and a cyclin-cdk complex inhibitor. Simulation of the model equations yields stable oscillatory solutions corresponding to cell proliferation and asymptotically stable solutions corresponding to cell cycle arrest (quiescence). Bifurcation analysis of the system suggests changes in the intracellular concentrations of either E2F or cyclin E can activate cell proliferation and that co-overexpression of these molecules can prevent cell proliferation. Further analysis suggests that the amount of inhibitor necessary to prevent cell proliferation is independent of the concentrations of cyclin E and E2F and depends only on the equilibrium ratio between the bound and unbound forms of the inhibitor to the complex.
Publication: A mathematical description of regulation of the G1-S transition of the mammalian cell cycle. | Hatzimanikatis V, Lee KH, Bailey JE | Biotechnology and bioengineering , 12/ 1999 , Volume 65 , Issue 6 , pages: 631-637 , PubMed ID: 10550769 | Cargill Bioscience Division, Wayzata, Minnesota 55391-2397, USA. | A mathematical model of regulation of the G1-S transition of the mammalian cell cycle has been formulated to organize available experimental molecular-level information in a systematic quantitative framework and to evaluate the ability of this manifestation of current knowledge to calculate correctly experimentally observed phenotypes. This model includes nine components and includes cyclin-cdk complexes, a pocket protein (pRb), a transcription factor (E2F-1), and a cyclin-cdk complex inhibitor. Simulation of the model equations yields stable oscillatory solutions corresponding to cell proliferation and asymptotically stable solutions corresponding to cell cycle arrest (quiescence). Bifurcation analysis of the system suggests changes in the intracellular concentrations of either E2F or cyclin E can activate cell proliferation and that co-overexpression of these molecules can prevent cell proliferation. Further analysis suggests that the amount of inhibitor necessary to prevent cell proliferation is independent of the concentrations of cyclin E and E2F and depends only on the equilibrium ratio between the bound and unbound forms of the inhibitor to the complex.

Format: SBML (L2V4)

Annotations: isDescribedBy (1 statement); PubMed 10550769; hasProperty (2 statements); Mathematical Modelling Ontology Ordinary differential equation model; Gene Ontology cell cycle; occursIn (1 statement)

This describes Hatzimanikatis1999-Regulation of the G1-S transition of the mammalian cell cycle. (BioModels MODEL2005070001).